# probable dehydrogenase (PA2199)

Organism: Pseudomonas aeruginosa PAO1
Location: Cytoplasmic
General function: oxidation-reduction process, valine metabolic process, pentose-phosphate shunt
Specific function: NAD binding, coenzyme binding, oxidoreductase activity, acting on the CH-OH group of donors, NAD or NADP as acceptor, oxidoreductase activity, phosphogluconate dehydrogenase (decarboxylating) activity, 3-hydroxyisobutyrate dehydrogenase activity